Regulon: tilS regulon
Organism: Bacillus subtilis subsp. subtilis str. 168
Source: Abasy Atlas
Regulator gene: BSU00670, tRNA(ile2) lysidine synthetase

Activated targets (3):
- tilS (BSU00670), tRNA(ile)-lysidine synthase: weak evidence
- hprT (BSU00680), hypoxanthine-guanine phosphoribosyltransferase: weak evidence
- ftsH (BSU00690), ATP-dependent zinc metalloprotease FtsH: weak evidence
